Organism: Danio rerio
EC: 2.8.1.8

Function:
Catalyzes the radical-mediated insertion of two sulfur atoms into the C-6 and C-8 positions of the octanoyl moiety bound to the lipoyl domains of lipoate-dependent enzymes, thereby converting the octanoylated domains into lipoylated derivatives.

Reactions catalysed:
Octanoyl-[acyl-carrier protein]  + 2 S-Adenosylmethionine + 2 Sulfur Donor => Lipoyl-ACP + 2 L-Methionine + 2 5'-Deoxyadenosine
Protein N6-(octanoyl)lysine + 2 Sulfur Donor + 2 S-Adenosylmethionine => Protein N6-(lipoyl)lysine + 2 L-Methionine + 2 5'-Deoxyadenosine

Enzyme or complex: Lipoyl synthase (Lipoyl synthase, mitochondrial, lias, UniProt Q6PHG4)